Reaction: H(+) (MNXM1) [side 1] + ADP (MNXM40333) [side 1] + L-streptose (MNXM59544) [side 1] + phosphate (MNXM9) [side 1] = ATP (MNXM3) [side 1] + L-streptose (MNXM59544) [side 2] + H2O (WATER) [side 1]
Mass and charge balanced. Transport between compartments.
Compounds:
- H(+) (MNXM1; mnx:PROTON), H, charge 1, SMILES [H+]
- ADP (MNXM40333; chebi:456216), C10H12N5O10P2, charge -3, SMILES NC1=NC=NC2=C1N=CN2[C@@H]1O[C@H](COP(=O)([O-])OP(=O)([O-])[O-])[C@@H](O)[C@H]1O
- L-streptose (MNXM59544; metacycM:CPD-11895), C6H10O5, charge 0, SMILES C[C@@H]1O[C@H](O)[C@H](O)[C@@]1(O)C=O
- phosphate (MNXM9; chebi:43474), HO4P, charge -2, SMILES [H]OP(=O)([O-])[O-]
- ATP (MNXM3; chebi:30616), C10H12N5O13P3, charge -4, SMILES NC1=NC=NC2=C1N=CN2[C@@H]1O[C@H](COP(=O)([O-])OP(=O)([O-])OP(=O)([O-])[O-])[C@@H](O)[C@H]1O
- H2O (WATER; mnx:WATER), H2O, charge 0, SMILES [H]O[H]

The same reaction in each source database:
- ModelSEED: H2O [inside] + ATP [inside] + L-streptose [outside] = ADP [inside] + Phosphate [inside] + H+ [inside] + L-streptose [inside]

Names: monosaccharide-transporting ATPase; 3.6.3.17-RXN.ce.metaexp.CPD-11895_CPD-11895; ATP phosphohydrolase (monosaccharide-importing)
EC numbers: 3.6.3.17 (Transferred entry: 7.5.2.8)
Source identifiers: ModelSEED rxn18381
MetaNetX MNXR174703
